MMP26 (Homo sapiens): relations recorded in Comparative Toxicogenomics Database
This database curates links between chemicals and genes. Its gene-to-gene pairs are inferred by rule, often only because both genes are linked to the same chemical, so the cited papers may not show a direct effect.

MMP26 has its state changed by CXCL8 [PMID 25435355, 28238931]; HSPA1A [PMID 25435355, 31730894].
MMP26 is affected by aflatoxin B1 [PMID 27153756]; all-trans-retinoic acid [PMID 16984259]; benzo[a]pyrene [PMID 20106945, 22316170, 25435355, 27901495]; hydrogen peroxide [PMID 20044591]; immunosuppressive agent [PMID 19652986]; methotrexate [PMID 24449571]; progesterone [PMID 18692832].